1,4-Dioxane degradation pathway (EAWAG Biocatalysis/Biodegradation Database)

1,4-Dioxane Pathway Map
1,4-Dioxane is used as a stabilizer in chlorinated solvents. It is an emerging water contaminant known to cause respiratory tract and eye irritant. Furthermore, it is considered a possible human carcinogen, having been shown to be one in rats and guinea pigs. The main routes of human exposure are dermal contact, ingestion, and inhalation (DeRosa et al., 1996).
Both P. dioxanivorans CB1190 and P. benzenivorans B5 contain putative dioxane monooxygenases induced by 1,4-dioxane or THF. Other strains are capable of cometabolic degradation after growth on THF, propane, and toluene. Based on intermediates identified during degradation, 1,4-dioxane is likely hydroxylated at an ether-bond-associated carbon atom by monooxygenases, resulting in spontaneous oxidizion and ring cleavage to form 2-hydroxyethoxyacetate. A second monooxygenase attack at either the ortho or para position with respect to the carboxylic acid moiety yields a mixture of two dihydroxyethoxyacetates. Spontaneous protonation of the hemiacetal bond results in the progressive formation of various small organic molecules including ethylene gylcol, glyoxylate, glycoaldehyde, oxalate (not shown), and glycolate (Mahendra et al., 2007).
The fungus Cordyceps sinensis is able to use 1,4-Dioxane as a sole source of carbon. 1,4-Dioxane is converted to two molecules of ethylene glycol via the proposed formation of two hemiacetals at one side of the dioxane molecule by etherase-type reactions (Nakamiya et al., 2005). Ethylene glycol is degraded via intermediary metabolism. Extracellular fungal peroxygenases have also been shown to oxidatively cleave a diverse set of low molecular weight ethers including 1,4-dioxane (Kinne et al., 2009).
Organisms known to start this pathway: Cordyceps sinensis; Pseudonocardia benzenivorans B5; Pseudonocardia dioxanivorans CB1190.

Reactions in order from the starting compound:
1. 1,4-Dioxane + O2 +2H+ + 2e- => Dioxanone + H2O + 2H+ + 2e-; catalysed by 1,4-dioxane monooxygenase (EC 1.14.13.-); via [2-Hydroxy-1,4-dioxane]; rule bt0073: 2-unsubstituted Cyclic ether to 2-Hydroxy cyclic ether; rule bt0002: secondary Alcohol to Ketone; reference: Mahendra S, Petzold CJ, Baidoo EE, Keasling JD, Alvarez-Cohen L. Environ Sci Technol (2007) 41(21): 7330-6.
2. 1,4-Dioxane + 2H2O => Ethylene Glycol + Ethylene Glycol; catalysed by 1,4-dioxane etherase (EC 3.3.2.-); reference: Nakamiya K, Hashimoto S, Ito H, Edmonds JS, Morita M. Appl Environ Microbiol (2005) 71(3): 1254-8.
3. Dioxanone + OH- => 2-Hydroxyethoxyacetate; catalysed by no enzyme named; rule bt0024: Ester to Alcohol + Carboxylate; reference: Mahendra S, Petzold CJ, Baidoo EE, Keasling JD, Alvarez-Cohen L. Environ Sci Technol (2007) 41(21): 7330-6.
4. 2-Hydroxyethoxyacetate + O2 + 2H+ + 2e- => p-Dihydroxyethoxyacetate + H2O; catalysed by hydroxyethoxyacetate monooxygenase (EC 1.14.-.-); reference: Mahendra S, Petzold CJ, Baidoo EE, Keasling JD, Alvarez-Cohen L. Environ Sci Technol (2007) 41(21): 7330-6.
5. 2-Hydroxyethoxyacetate + O2 + 2H+ + 2e- => o-Dihydroxethoxyacetate + H2O; catalysed by hydroxyethoxyacetate monooxygenase (EC 1.14.-.-); reference: Mahendra S, Petzold CJ, Baidoo EE, Keasling JD, Alvarez-Cohen L. Environ Sci Technol (2007) 41(21): 7330-6.
6. p-Dihydroxyethoxyacetate => Glycolate + Glycoaldehyde; catalysed by no enzyme named; rule bt0434: Hemiacetal to Alcohol + Aldehyde; reference: Mahendra S, Petzold CJ, Baidoo EE, Keasling JD, Alvarez-Cohen L. Environ Sci Technol (2007) 41(21): 7330-6.
7. o-Dihydroxethoxyacetate => Ethylene Glycol + Glyoxylate; catalysed by no enzyme named; rule bt0434: Hemiacetal to Alcohol + Aldehyde; reference: Mahendra S, Petzold CJ, Baidoo EE, Keasling JD, Alvarez-Cohen L. Environ Sci Technol (2007) 41(21): 7330-6.

Text map:
                        1,4-Dioxane                                      1,4-Dioxane
              Pseudonocardia dioxanivorans CB1190                    Cordyceps sinensis
                Pseudonocardia benzenivorans B5                               |
                             |                                                |
                             |                                                v 1,4-dioxane
                             | 1,4-dioxane                                    | etherase
                             | monooxygenase                                  |
                             |                                                |
                             v                                                v
                         Dioxanone                                        Ethylene
                             |                                             Glycol
                             | spontaneous                                    |
                             | A                                              |
                             |                                                |
                             |                                                |
                             v                                                v
                  2-Hydroxyethoxyacetate                                 Intermediary
                             |                                            Metabolism
                             |                                              (KEGG)
             +---------------+----------------+
             |                                |
             | hydroxyethoxyacetate           | hydroxyethoxyacetate
             | monooxygenase                  | monooxygenase
             |                                |
             v                                v
     o-Dihydroxyethoxy-               p-Dihydroxyethoxy-
          acetate                          acetate
             |                                |
             | spontaneous                    | spontaneous
             | B                              | C
             |                                |
             |                                |
             v                                v
   Ethylene  +  Glyoxylate         Glycolate  +  [Glycoaldehyde]
    Glycol          |                  |                |
      |             |                  |                |
      |             |                  |                |
      v             v                  v                v
Intermediary   Intermediary       Intermediary     Intermediary
 Metabolism     Metabolism         Metabolism       Metabolism
   (KEGG)         (KEGG)             (KEGG)           (KEGG)